Acute transient encephalopathy
KEGG disease H02831
Category: Nervous system disease

Acute transient encephalopathy (ENPAT) is a novel disease characterized by recurrent reversible encephalopathy accompanied by acute febrile or afebrile illness. The patient brains displayed substantial loss of xenobiotic clearance ability. It has been reported that mutations in ABCB1 cause this disease. ABCB1 encodes a transmembrane transporter P-glycoprotein which pumps out a wide range of xenobiotic compounds from cells.

Genes:
ABCB1 (ATP binding cassette subfamily B member 1)

Classification:
Human diseases in ICD-11 classification > 08 Diseases of the nervous system > Other disorders of the nervous system > 8E47  Encephalopathy, not elsewhere classified

Cross-references:
ICD-11: 8E47
OMIM: 620950

References:
Baudou E et al. Serious Ivermectin Toxicity and Human ABCB1 Nonsense Mutations. N Engl J Med 383:787-789 (2020) doi:10.1056/NEJMc1917344
Seo J et al. Biallelic mutations in ABCB1 display recurrent reversible encephalopathy. Ann Clin Transl Neurol 7:1443-1449 (2020) doi:10.1002/acn3.51125
